Pathway figure: Activation of the IRS signaling cascade pathways
Paper: Direct Autocrine Action of Insulin on β-Cells: Does It Make Physiological Sense?. Christopher J. Rhodes, et al. Diabetes. 2013 Jul;62(7):2157-2163. PMC3712043, FIG. 1
Text mining of the figure suggests these Homo sapiens genes: AN, IGF1, SHE, PDK1, MTOR, TSC2, TSC1, RICTOR, RHEB, BAD, XIAP, ELK1, EIF4E, ULK1, ULK2

Caption: Activation of the IRS signaling cascade pathways. A peptide ligand such as insulin or insulin-like growth factor-1 (IGF-1) binds to its receptor, activating the intrinsic tyrosine kinase activity of that receptor that then tyrosine phosphorylates (pY) adaptor molecules such as IRS-1 or -2. Other receptor tyrosine kinases, or receptors that activate tyrosine kinases such as Janus kinase (JAK), can also activate IRS signaling. This leads to activation of two major signaling cascades, the Ras-Raf-mitogen-activated protein kinase (MAPK) pathway (orange) and the phosphatidylinositol-3′-kinase (PI3’K)/protein kinase-B (PKB; also known as Akt) signaling pathway (green). For the Ras-Raf-MAPK pathway, growth factor receptor–bound protein-2 (Grb2)/son of sevenless (SOS) protein complex binds to specific phosphorylated tyrosines on IRS-1/2, activating the GTP/GDP exchange activity of SOS, which loads p21Ras (Ras) with GTP to activate Ras, leading to phosphorylation of the serine/threonine protein kinase Raf-1, which then phosphorylates the mitogen-activated protein kinase kinase (MEK1), which is then activated to phosphorylate the extracellular signal–regulated kinases-1 and -2 (Erk-1/2). Phospho-activated Erk-1/2 can then directly (or indirectly via phospho-activation of other kinases such as p90 ribosomal serine kinase [p90RSK]) serine/threonine phosphorylate certain transcription factors, such as cFos and E-twenty-six–like transcription factor 1 (Elk-1), to upregulate gene transcription. Phospho-activated Erk-1/2 can also phosphorylate MAPK–interacting kinase (Mnk) 1 and 2, leading to phosphorylation activation of the eukaryotic initiation factor-4e (eIF4e) in a complex also containing eIF4a and eIF4G to increase general protein synthesis at the level initiation phase of translational control. For the PI3’K/PKB signaling pathway, the p85 regulatory subunit of PI3’K docks to other specific phosphorylated tyrosine sites on IRS-1/2 that then activates its p110 catalytic activity. This catalyzes the phosphorylation of phosphatidylinositol-4, 5-bisphophaste [PI(4,5)P2] to phosphatidylinositol-3, 4, 5-trisphophaste [PI(3,4,5)P3], which then activates 3-phosphoinositide dependent protein kinase-1 (PDK1). PDK1 then threonine (pT) phosphorylates PKB for PKB activation, which can be amplified by serine phosphorylation (pS) of PKB by the target of rapamycin complex-2 (TORC2; which includes the protein kinase, mammalian target of rapamycin [mTOR] and associated proteins rictor and mLST8). PKB has a plethora of serine/threonine phosphorylation substrates. PKB-mediated phosphorylation of the tuberous sclerosis protein-1/2 complex (TSC1/2) inhibits its GTPase activating protein activity to then load the Ras homolog enriched in brain (Rheb) protein with GTP (RhebGTP), leading to activation of the TORC1 (which includes mTOR and associated proteins raptor and mLST8). TORC1 can then serine/threonine phosphorylate a series of substrates. This includes the eIF4e-binding protein-1 (4e-BP1) that releases it from eIF4e binding, enabling eIF4e to associate with eIF4a and eIF4G in a complex with Mnk, where Mnk then phosphorylates eIF4e to increase rates of protein synthesis translation. This also shows how the Ras/Raf/Erk and PI3’K/PKB signaling pathways can coordinate to give a tight translational control of protein synthesis. TORC1 can also phosphorylate and subsequently activate p70 S6-ribosomal kinase (p70S6K), which can lead to an increase in the elongation phase of protein synthesis translation. PDK1 can threonine phosphorylate p70S6K to amplify this effect. TORC1 also phosphorylates Unc-51–like kinases-1/2 (ULK-1/2; also known as autophagy gene-1), which results in inhibition of autophagy. Among PKB’s other phosphorylation substrates are proteins involved in the apoptotic process such as Bcl-antagonist of cell death (BAD) and X-linked inhibitor of apoptosis protein (XIAP), outlining a mechanism whereby PKB is antiapoptotic. PKB phosphorylation of the transcription factors FoxO1 and FoxO3a causes their removal from the nucleus and promotes their degradation, causing an inhibition of FoxO1/3a-mediated transcription. Phosphorylation of glycogen synthase kinase-3 (GSK3) by PKB inhibits GSK3 activity, resulting in increased glycogen deposition and cell growth. Under certain circumstances, PKB can also influence increases in cell growth by phosphorylating the cell-cycle inhibitor proteins p21 cyclin-dependent kinase inhibitor-1 (p21CIP) and p27 cyclin-dependent-kinase inhibitor (p27KIP). PKB can also phosphorylate-inhibit phosphodiesterase-3b (PDE3b) to elevate intracellular cAMP ([cAMP]i) levels. Many of these IRS signaling elements have been shown to be expressed and active and play important roles in pancreatic β-cells in terms of certain functions, growth, and survival (rev. in –), and these are indicated by a yellow highlighted halo.
